Automatic matches of the figure's words to Homo sapiens gene names (unchecked): PTEN, MTOR, ARF6, CTNNB1, CYSLTR2, TERT, GNAQ, STAT3, TRIO, RHO, YAP1, SDE2, SF3B1, LATS1, LATS2, EIF1AX, AMOT

Caption: Dysregulated pathways in PMMs (in black circles, other mutated genes are highlighted with their protein representation, and colocalization parallel to the main signaling pathways). Recurrent mutations in GNAQ, PLCβ4, and CYSLTR2 are mutually exclusive and trigger Gαq signaling and related pathways (Akt/mTOR, Wnt/β-catenin, Yes-associated protein (YAP), and MAPK pathways). In brief, GNAQ mediates signals between the G protein-coupled receptor (GPCR) and downstream effectors. Receptor activation by ligand binding causes the activation of GNAQ by catalyzing the release of GDP and binding of GTP. In its active form, GTP-bound GNAQ causes the release of the beta and gamma subunits of the heterotrimeric G-protein. GTP-GNAQ and beta and gamma subunits transfer the receptor-mediated signal to downstream effectors through secondary messengers, which participate in diverse signaling pathways to evoke different effectors. The known effectors for GNAQ include PLC beta, p63-RhoGEF, Trio, and Duet. GNAQ has been shown to activate the MAP kinase pathway, possibly via DAG-mediated activation of protein kinase C isoforms. GNAQ has an intrinsic GTPase domain at the C terminus, which causes the hydrolysis of GTP to GDP, and the G-alpha-GDP re-associates with G-beta and G-gamma subunits. Somatic mutations in GNAQ have been described in uveal and meningeal melanocytic neoplasias. In uveal melanoma, 97% of the hotspot mutations cause the amino acid substitution Q209L (data similar to rare cases originating in the meninges); the other 3% of mutations generate amino acid change R183Q. The Glutamine 209 of GNAQ is similar to residue 61 of RAS protein. The Q209 and R183 mutations cause a complete or partial loss of intrinsic GTPase activity, thereby locking the protein in a constitutively active form. Q209 and R183 mutations occur in a mutually exclusive pattern in human neoplasia. Mutations in GNAQ are also mutually exclusive from the hotspot mutations in GNA11, which belongs to the same family and shares 90% sequence homology. GNAQ mutations are not concurrent with other common oncogenic mutations in BRAF, NRAS, or KIT found in common melanomas. CYSLTR2, Cysteinyl leukotriene receptor 2; PIP3, Phosphatidylinositol, 3,4,5)-trisphosphate; PIP2, Phosphatidylinositol 4,5-bisphosphate; GNAQ, G protein subunit alpha q; ARF6, ADP-ribosylation factor 6; GNQ11, G protein subunit alpha 11; GEP100, ADP-Ribosylation Factor - Guanine nucleotide-Exchange Protein; PI3K, Phosphatidylinositol 3-kinase; PTEN, phosphatase and tensin homolog; AKT, AKT serine/threonine kinase; mTOR, mechanistic target of rapamycin kinase; CHIT1, Chitinase 1; TNIP, TNFAIP3 interacting protein; TRIO, Triple functional domain protein; Rho, Rho factor; Rock, Rho kinase; FAK, PTK2 protein; MOB1, MOB kinase 1A; YAP, Yes-associated protein 1; AMOT, Angiomotin; TERT, Telomerase reverse transcriptase; RAF, RAF kinase; MEK, Mitogen-activated protein kinase; ERK, extracellular signal-regulated kinase; STAT3, Signal transducer and activator of transcription 3; SF3B1, Splicing factor 3B subunit 1; EIF1AX, Eukaryotic translation initiation factor 1A.
Paper: Case Report: Differential Genomics and Evolution of a Meningeal Melanoma Treated With Ipilimumab and Nivolumab. Remberto Burgos, et al. Front Oncol. 2021;11:691017. PMC8766339, F7
Pathway figure: Case Report: Differential Genomics and Evolution of a Meningeal Melanoma Treated With Ipilimumab and Nivolumab
